TMT1 (SGD:S000000977)
GO-CAM causal activity model. Organism: Saccharomyces cerevisiae S288C.

Annotated activities:
- TMT1 has trans-aconitate 3-methyltransferase activity [PMID 11695919]
Other statements:
- TMT1 (located in cytosol) [PMID 11695919]